MNXR170956: reaction in the MetaNetX namespace

Reaction: holo-[compactin nonaketide synthase] (MNXM1091002) + dihydro-ML-236C carboxylate (MNXM746657) = dihydro-ML-236C-[compactin nonaketide synthase] (MNXM1091003) + H2O (WATER)
Not balanced or not checked.
Compounds:
- holo-[compactin nonaketide synthase] (MNXM1091002; rheaG:14940)
- dihydro-ML-236C carboxylate (MNXM746657; chebi:142045), C18H29O4, charge -1, SMILES C[C@H]1C=C[C@H]2CCCC[C@@H]2[C@H]1CC[C@@H](O)C[C@@H](O)CC(=O)[O-]
- dihydro-ML-236C-[compactin nonaketide synthase] (MNXM1091003; rheaG:14941)
- H2O (WATER; mnx:WATER), H2O, charge 0, SMILES [H]O[H]

The same reaction in each source database:
- Rhea 57616: dihydro-ML-236C-[compactin nonaketide synthase] + H2O = holo-[compactin nonaketide synthase] + dihydro-ML-236C carboxylate + H(+)
